TPP (cpd00056) in ModelSEED biochemistry

formula C12H17N4O7P2S, charge -1, mass 423.0; SMILES Cc1ncc(C[n+]2csc(CCOP(=O)([O-])OP(=O)([O-])O)c2C)c(N)n1; InChIKey AYEKOFBPNLCAJY-UHFFFAOYSA-M

Synonyms: 3-[(4-amino-2-methylpyrimidin-5-yl)methyl]-4-methyl-5-(2-{[oxido(phosphonatooxy)phosphoryl]oxy}ethyl)-1,3-thiazol-3-ium; TDP; ThPP; Thiamin diphosphate; Thiamin pyrophosphate; Thiamine diphosphate; Thiaminediphosphate; thiamin diphosphate

KEGG C00068; MetaCyc THIAMINE-PYROPHOSPHATE; ChEBI 58937; BiGG thmpp

Formed in:
- CO2 + 2-Hydroxyethyl-ThPP <=> Pyruvate + TPP + H+ (rxn00011, EC 1.2.4.1, 2.2.1.6)
- ATP + H+ + Thiamine phosphate => ADP + TPP (rxn00438, EC 2.7.4.16)
- H2O + Thiamin triphosphate => Phosphate + TPP + H+ (rxn00439, EC 3.6.1.28)
- ATP + Thiamin <=> AMP + TPP (rxn00440, EC 2.7.6.2)
- Lipoamide + 2-Hydroxyethyl-ThPP <=> TPP + S-Acetyldihydrolipoamide (rxn02342, EC 1.2.4.1)
- Lipoamide + 3-Carboxy-1-hydroxypropyl-ThPP <=> TPP + S-Succinyldihydrolipoamide (rxn02376, EC 1.2.4.2)
- 2-Oxobutyrate + 2-Hydroxyethyl-ThPP <=> TPP + 2-Aceto-2-hydroxybutanoate (rxn03194, EC 2.2.1.6)
- Isochorismate + Succinatesemialdehyde-thiamindiphosphateanion <=> Pyruvate + TPP + SHCHC (rxn03398)
- Formaldehyde + 2-(1,2-Dihydroxyethyl)-TPP <=> TPP + Glycerone (rxn04677, EC 2.2.1.3)
- Lipoamide + 2-Methyl-1-hydroxypropyl-TPP <=> TPP + S-(2-Methylpropionyl)-dihydrolipoamide (rxn07431, EC 1.2.4.4)
- Lipoamide + 3-Methyl-1-hydroxybutyl-TPP <=> TPP + H+ + S-(3-Methylbutanoyl)-dihydrolipoamide-E (rxn07433, EC 1.2.4.4)
- Lipoamide + 2-Methyl-1-hydroxybutyl-TPP <=> TPP + H+ + S-(2-Methylbutanoyl)-dihydrolipoamide-E (rxn07435, EC 1.2.4.4)
- TPP [inside] <=> TPP [outside] (rxn13096)
- 2-Hydroxyethyl-ThPP + Pyruvate-dehydrogenase-lipoate <=> TPP + Pyruvate-dehydrogenase-acetylDHlipoyl (rxn22957, EC 1.2.4.1)
- 3-Carboxy-1-hydroxypropyl-ThPP + Enzyme N6-(lipoyl)lysine <=> TPP + [Dihydrolipoyllysine-residue succinyltransferase] S-succinyldihydrolipoyllysine (rxn31243, EC 1.2.4.2)
- Lipoamide + 2-Methyl-1-hydroxybutyl-TPP <=> TPP + S-(2-Methylbutanoyl)-dihydrolipoamide (rxn35550)
- Lipoamide + 3-Methyl-1-hydroxybutyl-TPP <=> TPP + S-(3-Methylbutanoyl)-dihydrolipoamide (rxn35552)
- GTP + Thiamin => GDP + TPP (rxn38700, EC 2.7.6.2)
- 2-Hydroxyethyl-ThPP + Enzyme N6-(lipoyl)lysine <=> TPP + [Dihydrolipoyllysine-residue acetyltransferase] S-acetyldihydrolipoyllysine (rxn39387)
- 2-Methyl-1-hydroxypropyl-TPP + Enzyme N6-(lipoyl)lysine <=> TPP + [Dihydrolipoyllysine-residue (2-methylpropanoyl)transferase] S-(2-methylpropanoyl)dihydrolipoyllysine (rxn39826)
- 3-Methyl-1-hydroxybutyl-TPP + Enzyme N6-(lipoyl)lysine <=> TPP + S-(3-Methylbutanoyl)-dihydrolipoamide-E (rxn39827)
- 2-Methyl-1-hydroxybutyl-TPP + Enzyme N6-(lipoyl)lysine <=> TPP + S-(2-Methylbutanoyl)-dihydrolipoamide-E (rxn39828)
- H2O [inside] + Thiamin triphosphate [inside] => Phosphate [inside] + TPP [inside] + H+ [outside] (rxn42210)
Consumed in:
- H2O + TPP <=> Phosphate + 2 H+ + Thiamine phosphate (rxn00436, EC 3.6.1.15)
- ATP + TPP <=> ADP + Thiamin triphosphate (rxn00437, EC 2.7.4.15, 2.7.6.2)
- 2-Oxoglutarate + TPP + H+ <=> CO2 + 3-Carboxy-1-hydroxypropyl-ThPP (rxn00441, EC 1.2.4.2)
- 2-Oxoglutarate + TPP + H+ <=> CO2 + Succinatesemialdehyde-thiamindiphosphateanion (rxn00442, EC 4.1.1.71)
- TPP + Acetaldehyde <=> 2-Hydroxyethyl-ThPP (rxn00544, EC 4.1.1.1)
- TPP + ALCTT <=> Pyruvate + 2-Hydroxyethyl-ThPP (rxn02185, EC 2.2.1.6)
- TPP + D-Xylulose5-phosphate <=> Glyceraldehyde3-phosphate + 2-(1,2-Dihydroxyethyl)-TPP (rxn04676, EC 2.2.1.1, 2.2.1.3)
- TPP + Sedoheptulose7-phosphate <=> ribose-5-phosphate + 2-(1,2-Dihydroxyethyl)-TPP (rxn04678, EC 2.2.1.1)
- TPP + H+ + 3-Methyl-2-oxobutanoate <=> CO2 + 2-Methyl-1-hydroxypropyl-TPP (rxn07430, EC 1.2.4.4)
- TPP + H+ + 4MOP <=> CO2 + 3-Methyl-1-hydroxybutyl-TPP (rxn07432, EC 1.2.4.4)
- TPP + H+ + 3MOP <=> CO2 + 2-Methyl-1-hydroxybutyl-TPP (rxn07434, EC 1.2.4.4)
- 2 H2O + TPP => 2 Phosphate + 2 H+ + Thiamin (rxn09632)
- 0.07 NAD + 0.07 NADP + 0.08 CoA + 0.07 FAD + 0.08 Pyridoxal phosphate + 0.08 S-Adenosyl-L-methionine + 0.08 Heme + 0.07 FMN + 0.08 TPP + 0.08 Tetrahydrofolate + 0.08 Siroheme + 0.08 Bactoprenyl diphosphate + 0.08 Q <=> 0.61 generic cofactor molecule (mass) (rxn12214)
- 0.07 NAD + 0.07 NADP + 0.08 CoA + 0.07 FAD + 0.08 Pyridoxal phosphate + 0.08 S-Adenosyl-L-methionine + 0.08 Heme + 0.07 FMN + 0.08 TPP + 0.08 Tetrahydrofolate + 0.08 Siroheme + 0.08 Bactoprenyl diphosphate + 0.08 Ubiquinone-8 <=> 0.61 generic cofactor molecule (mass) (rxn12496)
- TPP + (S)-2-Acetolactate <=> Pyruvate + 2-Hydroxyethyl-ThPP (rxn15491, EC 2.2.1.6)
- TPP + Sedoheptulose7-phosphate <=> 2-(1,2-Dihydroxyethyl)-TPP + alpha-D-Ribose 5-phosphate (rxn15640, EC 2.2.1.1)
- ADP + TPP <=> Phosphate + AThTP (rxn26301, EC 2.7.7.-)
- ATP + TPP => ADP + TTP (rxn30662)
- TPP + Undecaprenyl-diphospho N-acetylglucosamine-N-acetylmannosaminuronate-N-acetamido-4,6-dideoxy-D-galactose => dTDP-4-acetamido-4,6-dideoxy-D-galactose + Undecaprenyl-diphospho-N-acetylglucosamine-N-acetylmannosaminuronate (rxn30671)